Taar4 (MGI:MGI:2685072)
Organism: Mus musculus
Type: Gene Ontology causal activity model

Annotated activities:
- Taar4 has G protein-coupled amine receptor activity [sequence orthology: PMID 15718104]
- Taar4 acts causally upstream of or within G protein-coupled receptor signaling pathway [automatically integrated combinatorial: PMID 15718104]
- Taar4 has trace-amine receptor activity [sequence orthology: PMID 15718104]